25-acetylchaxamycin C (cpd45737) in ModelSEED biochemistry

formula C37H46NO12, charge -1, mass 697.778; SMILES C=C(O)O[C@H]1[C@H](C)[C@H](O)[C@H](C)[C@@H](O)[C@@H](C)/C=C/C=C\C(=O)Nc2c(O)c3c(O)c(=C)c([O-])c(c3c(O)c2=C)C(=O)/C(C)=C/[C@H](CO)[C@H](O)[C@H]1C; InChIKey MHYYMHXZIRHRBU-DPPVQPEDSA-M

MetaCyc CPD-21911

Consumed in:
- CoA + 25-acetylchaxamycin C => Acetyl-CoA + chaxamycin C (rxn58172)
- 4 O2 + 11 H+ + 10 Reduced-ferredoxins + 25-acetylchaxamycin C <=> 6 H2O + CO2 + 10 Oxidized-ferredoxins + chaxamycin D (rxn60537)